A biochemical reaction

## Equation
trans,trans-Farnesyl diphosphate <=> Nerolidyl diphosphate

## Compounds
trans,trans-Farnesyl diphosphate (C00448, C15H28O7P2)
Nerolidyl diphosphate (C06111, C15H28O7P2)

## Substrate-product pairs
trans,trans-Farnesyl diphosphate / Nerolidyl diphosphate (RC00692)

The reaction described above: trans,trans-farnesyl-diphosphate sesquiterpenoid-lyase (isomerizing)
KEGG reaction R02310

## Enzymes
(EC 5.5.1.-)
